Ligand: iturelix
Type: peptide

Targets:
1. GnRH1 receptor [GNRHR] (antagonist; pKi 9.5; human; PMID 1850267)
2. GnRH1 receptor [GNRHR] (antagonist; pIC50 9.0; human; PMID 11861490)